4 reactions in ModelSEED biochemistry, ordered through shared intermediates.

1. R364-RXN.c (rxn20714): 2 H+ + 4-Nitrobenzoic acid + 2 NADH-P-OR-NOP <=> H2O + 4-hydroxylaminobenzoate + 2 NAD-P-OR-NOP. EC 1.7.1.-
2. R365-RXN.c (rxn20717): NH3 + Protocatechuate => H2O + H+ + 4-hydroxylaminobenzoate. EC 4.3.3.-
3. R364-RXN.c.metaexp.NADP_NADPH (rxn37016): 2 NADPH + 2 H+ + 4-Nitrobenzoic acid => H2O + 2 NADP + 4-hydroxylaminobenzoate. EC 1.7.1.-
4. R364-RXN.c.metaexp.NAD_NADH (rxn37017): 2 NADH + 2 H+ + 4-Nitrobenzoic acid => H2O + 2 NAD + 4-hydroxylaminobenzoate. EC 1.7.1.-

Name of this MetaCyc pathway: 4-nitrobenzoate degradation
Classes: Nitrobenzoate Degradation; Nitroaromatic Compound Degradation; Aromatic Compound Degradation; Degradation/Utilization/Assimilation